PLC1 (SGD:S000006189)
Organism: Saccharomyces cerevisiae S288C
Type: Gene Ontology causal activity model

Annotated activities:
- PLC1 acts in phospholipid catabolic process [PMID 7753023]
- PLC1 acts in protein localization to kinetochore [PMID 19205744]
- PLC1 acts in signal transduction involved in filamentous growth [PMID 10514491]
- PLC1 acts in inositol phosphate biosynthetic process [PMID 10390371]
- PLC1 has phosphatidylinositol-4,5-bisphosphate phospholipase C activity [PMID 9784626]
Other statements:
- PLC1 (located in chromosome, centromeric region) [PMID 12756538]
- PLC1 (located in kinetochore) [PMID 10779349]